# cg1765 regulon

Organism: Corynebacterium glutamicum ATCC 13032
Source: CoryneRegNet 7

Repressed targets (7):
Operon starting at cg1765
  - nifS2 (cg1761): experimental, PMID 17483229
  - sufD (cg1763): experimental, PMID 17483229
  - cg1765: site ttagggaacacttgtgttgtctaa, experimental, PMID 17483229
  - cg1759: experimental, PMID 17483229
  - cg1760: experimental, PMID 17483229
  - sufC (cg1762): experimental, PMID 17483229
  - sufB (cg1764): experimental, PMID 17483229
